MNXR162290: Phosphatidic acid phosphatase(C18:0,C18:1)

Reaction: Diacylglycerol(plasmodium,C18:0,C18:1) + phosphate = Phosphatidic acid(plasmodium,C18:0,C18:1) + H2O
Not balanced or not checked.
Compounds:
- Diacylglycerol(plasmodium,C18:0,C18:1) (MNXM1092770; biggM:dag_pf_18_0_18_1)
- phosphate (MNXM9; chebi:43474), HO4P, charge -2, SMILES [H]OP(=O)([O-])[O-]
- Phosphatidic acid(plasmodium,C18:0,C18:1) (MNXM1093601; biggM:pa_pf_18_0_18_1)
- H2O (WATER; mnx:WATER), H2O, charge 0, SMILES [H]O[H]

The same reaction in each source database:
- BiGG PPAP_18_0_18_4 (Phosphatidic acid phosphatase(C18:0,C18:1)): Phosphate + Diacylglycerol(plasmodium,C18:0,C18:1) = H2O H2O + Phosphatidic acid(plasmodium,C18:0,C18:1)
